Organism: Enterobacteriales
Source: RegPrecise 3
Regulator type: Transcription factor
Regulation mode: repressor
Genomes: Salmonella typhimurium LT2 (8 genes); Klebsiella pneumoniae subsp. pneumoniae MGH 78578 (8 genes); Citrobacter koseri ATCC BAA-895 (12 genes); Serratia proteamaculans 568 (2 genes); Enterobacter sp. 638 (8 genes); Escherichia coli str. K-12 substr. MG1655 (5 genes); Erwinia amylovora ATCC 49946 (7 genes)
Most common sites: AAACATAGCAAAGGCTATGTTT, TAACATAGCAAAGGCTATATTC, AGATATAGCACAGGCTATATTA, AGATATAGCACAGGCTATGTTT, AGATATAGCCTCAACTATGTTT, TAATATAGCTAAGGCTATATTT

Regulated gene orthologs, most conserved first:
- mntH (Manganese transporter, NRAMP family): 7 of 7 genomes (STM2408, KPN_02743, CKO_00404, Spro_1916, Ent638_2926, b2392, EAM_2378)
- mntR (Manganese homeostasis transcriptional regulator MntR, DtxR family): 7 of 7 genomes (STM0835, KPN_00845, CKO_02301, Spro_1915, Ent638_1304, b0817, EAM_1275)
- mntP (Manganese efflux pump): 6 of 7 genomes (STM1834, KPN_02337, CKO_01156, Ent638_2390, b1821, EAM_3371)
- ybiR (Predicted divalent ion symporter, PF03600): 5 of 7 genomes (STM0836, KPN_00846, CKO_02300, Ent638_1305, b0818)
- sitA (Iron and manganese ABC transporter, substrate-binding protein): 5 of 7 genomes (STM2861, KPN_03078, CKO_04090, Ent638_1111, EAM_2087)
- sitB (Iron and manganese ABC transporter, ATP-binding protein): 5 of 7 genomes (STM2862, KPN_03079, CKO_04091, Ent638_1112, EAM_2088)
- sitC (Iron and manganese ABC transporter, permease protein 1): 5 of 7 genomes (STM2863, KPN_03080, CKO_04092, Ent638_1113, EAM_2089)
- sitD (Iron and manganese ABC transporter, permease protein 2): 5 of 7 genomes (STM2864, KPN_03081, CKO_04093, Ent638_1114, EAM_2090)
- dps (Iron-binding ferritin-like antioxidant protein / Ferroxidase (EC 1.16.3.1)): 1 of 7 genomes (b0812)

Regulog: MntR - Enterobacteriales
Biological process: Manganese homeostasis
Effector: Manganese ion, (Mn2+)
Regulator family: DtxR
